Pathway figure: Molecular mechanisms underlying COF exposure-induced multi-system health risks
Paper: Formation Mechanisms, Molecular Pathways, Mitigation Strategies, and Indoor Safety Risk Analysis of Cooking Oil Fumes. Zhenkun Wang, et al. Foods. 2026 Jun;15(11). PMC13257045, F9
Text mining of the figure suggests these Homo sapiens genes: BAX, NLRP3, IL1A, IL1B, IL18, ERCC6, IKBKB, NFKB1, RELA, RELB, REL, NFKB2, CHUK, IKBKG, IKBKE, TBK1

Caption: The molecular mechanisms underlying COF exposure-induced multi-system health risks. Note: This figure summarizes the associations between COF exposure and respiratory diseases, cardiovascular diseases, metabolic disorders, and cancer. Different colors represent the key nodes of each pathway and their corresponding outcomes
